Reaction: NADH + Stizolobinic acid = 5-(L-alanin-3-yl)-2-hydroxy-cis,cis-muconate 6-semialdehyde + NAD(+)
Mass and charge balanced.
Compounds:
- NADH (MNXM10; chebi:57945), C21H27N7O14P2, charge -2, SMILES NC(=O)C1=CN([C@@H]2O[C@H](COP(=O)([O-])OP(=O)([O-])OC[C@H]3O[C@@H](N4C=NC5=C4N=CN=C5N)[C@H](O)[C@@H]3O)[C@@H](O)[C@H]2O)C=CC1
- Stizolobinic acid (MNXM1108404; chebi:181950), C9H9NO6, charge 0, SMILES N[C@@H](CC1=CC=C(C(=O)O)OC1=O)C(=O)O
- 5-(L-alanin-3-yl)-2-hydroxy-cis,cis-muconate 6-semialdehyde (MNXM1368852; chebi:58227), C9H10NO6, charge -1, SMILES [NH3+][C@@H](C/C(C=O)=C/C=C(/O)C(=O)[O-])C(=O)[O-]
- NAD(+) (MNXM8; chebi:57540), C21H26N7O14P2, charge -1, SMILES NC(=O)C1=CC=C[N+]([C@@H]2O[C@H](COP(=O)([O-])OP(=O)([O-])OC[C@H]3O[C@@H](N4C=NC5=C4N=CN=C5N)[C@H](O)[C@@H]3O)[C@@H](O)[C@H]2O)=C1

The same reaction in each source database:
- KEGG: Stizolobinate + NADH + H+ <=> 5-(L-Alanin-3-yl)-2-hydroxy-cis,cis-muconate 6-semialdehyde + NAD+

Names: 3,4-dihydroxy-L-phenylalanine:oxygen 2,3-oxidoreductase (recyclizing); stizolobinate synthase
EC numbers: 1.13.11.30 (stizolobinate synthase)
Source identifiers: KEGG R04600
MetaNetX MNXR195778
